Category: Unclassified
Organism: Homo sapiens
Source: Almen2009, classes

Members (1564):
A6NDX4, A6NNC1, AASDH, ABHD1, ABHD12, ABHD13, ABHD2, ABHD6, ACBD4, ACBD5, ACE2, ACER3, ACP3, ACSF2, ACSM1, ADIG, AFG3L2, AGMO, AGTRAP, AIFM1, AIG1, AJAP1, ALG10, ALG10B, ALG11, ALG12, ALG3, ALG8, ALK, ALKBH5, ALOX5AP, AMFR, AMN, ANAPC1, ANKAR, ANKLE2, ANKRD22, ANKRD46, ANTKMT, ANTXR1, ANTXR2, ANTXRL, APCDD1, APH1A, APH1B, APLP1, APLP2, APMAP, APOL1, APOL4
APOL6, APOLD1, APOO, APP, APRG1, AREG, AREL1, ARFGEF3, ARHGAP26, ARHGEF10, ARIH2OS, ARL10, ARL6IP1, ARL6IP5, ARL6IP6, ARLN, ARMH3, ASB11, ASB5, ASIC1, ASIC5, ASPHD2, ASPRV1, ASTN1, ATCAY, ATF6, ATF6B, ATG9A, ATG9B, ATOH8, ATP5MC1, ATP5MC2, ATP5MC3, ATP5MK, ATP6AP1, ATP6AP1L, ATP6AP2, ATP6V0A1, ATP6V0A2, ATP6V0A4, ATP6V0B, ATP6V0E1, ATPSCKMT, ATRAID, ATRN, ATRNL1, AUP1, AVL9, B3GALT2, B3GNT2
B3GNT4, B3GNT5, B4GALNT2, BAMBI, BCAP31, BCE1, BCL2L13, BDNF, BDP1, BET1, BET1L, BFAR, BIK, BLCAP, BLTP1, BNIP1, BNIP3, BRI3, BRI3BP, BRICD5, BRINP3, BSND, BST2, BTC, BTLA, C11orf24, C11orf87, C14orf132, C15orf32, C16orf54, C17orf78, C18orf15, C19orf18, C1GALT1C1, C1QTNF6, C1orf159, C1orf162, C1orf185, C1orf210, C1orf43, C20orf173, C3orf18, C6orf50, C6orf89, C9orf57, CABP7, CACFD1, CADM4, CALY, CAMLG
CARD19, CARNS1, CASD1, CATSPERB, CATSPERD, CATSPERE, CATSPERG, CAV2, CBARP, CCDC136, CCDC167, CCDC51, CCDC90B, CCDC9B, CCR2, CCR5, CCRL2, CD163, CD164, CD164L2, CD19, CD2, CD209, CD244, CD320, CD34, CD3E, CD3G, CD4, CD40LG, CD44, CD46, CD48, CD5, CD52, CD58, CD6, CD7, CD70, CD74, CD79A, CD80, CD83, CD84, CD8B, CD8B2, CD93, CD96, CD99L2, CDC14B
CDC14C, CDCP1, CDHR3, CDKAL1, CDRT15L2, CEMIP2, CEND1, CEP120, CFAP47, CFAP61, CFAP65, CGRRF1, CHIC1, CHIC2, CHODL, CHST11, CHST14, CHST2, CHST9, CIP2A, CISD1, CKAP4, CLCA2, CLCC1, CLDND2, CLEC14A, CLEC4F, CLGN, CLIP4, CLMN, CLN3, CLN6, CLN8, CLPTM1, CLPTM1L, CLRN1, CLRN2, CLRN3, CLTRN, CMTR2, CNEP1R1, CNNM1, CNNM3, CNNM4, CNOT1, CNPPD1, CNST, CNTN1, COA1, COA3
COL17A1, COL23A1, COL25A1, COLCA1, COMTD1, COPS6, COX10, COX11, COX14, COX15, COX18, COX7A2L, COX7A2P2, CPLANE1, CREB3, CREB3L2, CREB3L3, CREB3L4, CRELD1, CRIM1, CRIPTO, CRIPTO3, CRLF2, CRLS1, CSF1, CSPG4, CSPG5, CTAGE1, CTLA4, CTNS, CTXN1, CTXN2, CTXN3, CUTA, CUX1, CUZD1, CWH43, CX3CL1, CXorf1, CXorf66, CYB561A3, CYB561D1, CYB561D2, CYB5A, CYBA, CYBC1, CYBRD1, CYC1, DAG1, DAGLA
DAGLB, DCAKD, DCBLD1, DCBLD2, DCST1, DCST2, DCSTAMP, DEGS1, DEGS2, DENND4C, DENND5B, DEXI, DHCR24, DHRS3, DHRS7B, DHX36, DIPK1A, DISP1, DISP2, DISP3, DMAC1, DMRT2, DMXL2, DNAH9, DNAJC10, DNAJC11, DNAJC5, DNAJC5G, DNER, DOLK, DOP1B, DPH5, DPP6, DRAM1, DRAM2, DUOXA1, DYM, DYNAP, EBPL, EDA, EFCAB14, EFNA3, EFNA4, EFNA5, ELAPOR1, ELAPOR2, EMB, EMC1, EMC10, EMC3
EMC6, EMC7, EMCN, EMD, EML2, ENDOD1, ENG, ENHO, ENTREP1, ENTREP2, EPB41L3, EPCAM, EPGN, EPHX3, EPHX4, EPSTI1, EQTN, EREG, ERG28, ERMARD, ERMP1, ESAM, ESYT1, ESYT2, ESYT3, EVA1A, EVA1B, EVA1C, EVC, EVC2, EVI2A, F3, FA2H, FAAH, FADS2, FADS6, FAIM2, FAM151A, FAM162B, FAM171B, FAM174A, FAM174B, FAM180B, FAM187A, FAM200A, FAM209A, FAM209B, FAM210A, FAM210B, FAM234A
FAM234B, FAM241A, FAM24A, FAM24B, FAM3D, FAM87A, FAM8A1, FAM98B, FANCD2, FAR1, FASLG, FATE1, FAXC, FAXDC2, FBXW7, FCAR, FCRL4, FCRLA, FGF6, FGFRL1, FIBCD1, FIMP, FIS1, FITM1, FITM2, FLT3LG, FLVCR1, FLVCR2, FMR1NB, FNDC3A, FNDC3B, FNDC4, FNDC5, FNDC9, FOCAD, FOLR1, FREM2, FRMD3, FRMD5, FRRS1, FRRS1L, FXYD3, FXYD4, FXYD6, FXYD6P3, FXYD7, G0S2, GAFA1, GAL3ST4, GAPT
GASK1B, GCGR, GDAP1, GDPD1, GDPD2, GDPD3, GDPD4, GDPD5, GET1, GFRA3, GFRAL, GGCX, GGT7, GIMAP2, GIMAP5, GINM1, GLG1, GLIPR1, GLIPR1L2, GLMP, GLT8D2, GOLGA5, GOLGB1, GOLIM4, GOLT1A, GOLT1B, GOSR1, GOSR2, GPAA1, GPATCH2L, GPC4, GPM6A, GPR108, GPR137B, GPR137C, GPR149, GPR155, GPR160, GPR180, GPR32P1, GPR89A, GPX8, GRAMD1A, GRAMD1C, GRAMD2A, GRAMD2B, GRAMD4, GRHL1, GRINA, GSG1L
GTSCR1, GULP1, GYPA, GYPC, GYPE, HACD2, HACD3, HACD4, HAVCR1, HAVCR2, HBEGF, HEG1, HEPACAM, HEPACAM2, HEPHL1, HERC4, HERPUD1, HERPUD2, HFE, HHAT, HHATL, HIF3A, HILPDA, HJV, HKDC1, HM13, HPR, HRCT1, HRK, HS6ST3, HSD17B3, HTATIP2, HVCN1, ICAM1, ICAM2, ICAM4, ICAM5, ICOS, IER3IP1, IFI27, IFI27L1, IFI6, IFNK, IFRD1, IGF2R, IGFLR1, IGHV3-11, IL27RA, ILDR1, ILDR2
ILF3, INAFM1, INO80C, INPP4A, INSIG2, INTS5, IQCF1, IRAG2, ITFG1, ITPRIPL1, ITPRIPL2, IYD, IZUMO1, JAKMIP1, JAKMIP2, JAKMIP3, JTB, KCNIP4, KCNRG, KCT2, KHDC1, KIAA0319, KIAA0319L, KIAA2013, KIDINS220, KLB, KLHL31, KLHL5, KNCN, KNL1, KREMEN1, KREMEN2, KRT10-AS1, KRTCAP2, KRTCAP3, KTN1, LACTB, LACTBL1, LAG3, LAIR1, LAMP5, LAPTM4A, LAPTM4B, LAPTM5, LARGE1, LAX1, LBR, LCTL, LDLRAD1, LDLRAD3
LEMD1, LEMD2, LEMD3, LETM1, LETM2, LETMD1, LINC00052, LINC00301, LINC00312, LINC00477, LINC00596, LINC00862, LINC02912, LMAN1, LMAN2, LMAN2L, LMBR1, LMBR1L, LMBRD1, LMBRD2, LMF1, LMF2, LMLN, LNPK, LPCAT3, LPGAT1, LRCH3, LRCH4, LRRN4CL, LSAMP, LSMEM1, LSMEM2, LSR, LTB, LY6D, LY6G5C, LY6G6C, LYNX1, LYPD1, LYPD3, LYPD5, LYPD6B, LYPD8, LYSMD3, LYSMD4, LYVE1, M6PR, MACO1, MAGEH1, MANBAL
MARCHF1, MARCHF11, MARCHF2, MARCHF3, MARCHF4, MARCHF5, MARCHF6, MARCHF9, MARVELD1, MARVELD2, MARVELD3, MAVS, MBOAT1, MBOAT4, MBOAT7, MCAM, MCEMP1, MCTP1, MCTP2, MCU, MCUB, MCUR1, MDM1, MED12, MEGF8, MEGF9, MEST, METTL21A, MFAP3, MFAP3L, MFF, MFN2, MFRP, MFSD1, MFSD11, MFSD13A, MFSD2A, MFSD2B, MFSD3, MFSD4A, MFSD4B, MFSD5, MFSD6, MFSD6L, MIEF2, MIER1, MINAR1, MINAR2, MIR17HG, MLANA
MLC1, MLEC, MMGT1, MMP23B, MOSPD1, MOSPD2, MOSPD3, MOXD1, MPC2, MPEG1, MPIG6B, MPV17, MPV17L2, MR1, MRAP2, MS4A14, MS4A18, MTARC1, MTARC2, MTCL3, MTDH, MTLN, MTNAP1, MTUS1, MTX1, MUC1, MUC15, MUC16, MUC4, MUL1, MXRA8, MYCT1, MYEOV, MYMK, MYO3B, MYRF, N4BP2L2, NAA25, NAALADL2, NALCN, NALF1, NALF2, NAT14, NAT8, NAT8B, NAT8L, NBEA, NBR1, NCAPG2, NCKAP1L
NCKIPSD, NCLN, NCMAP, NCR3LG1, NCSTN, NDC1, NDFIP1, NDFIP2, NDUFA11, NDUFA4L2, NDUFC1, NEGR1, NEMP1, NEMP2, NEPRO, NETO1, NETO2, NF2, NFXL1, NGLY1, NINJ1, NKG7, NLRP3, NLRP6, NMES1, NNAT, NOC2L, NOL6, NPC1, NPC1L1, NPHS1, NPHS2, NPIPB13, NPIPB3, NPIPB5, NPTN, NRAC, NRG1, NRG2, NRG3, NRG4, NRSN1, NRSN2, NSG2, NUP205, NUP210, NUP210L, NXF5, NXPE1, NXPE2
OCA2, OCLN, OCSTAMP, ODAD1, ODF4, ODR4, OGFOD3, OMA1, OPA3, OPALIN, OR10AC1, ORAI3, OSBPL5, OSTM1, OTOP1, OTOP2, OTOP3, OTULINL, P4HTM, PABIR3, PACC1, PAG1, PANX1, PANX2, PANX3, PAPPA-AS1, PAPPA2, PARM1, PCDHAC2, PCDHB18P, PCDHGC5, PCNX1, PCNX2, PCNX3, PCSK7, PDCD1, PDPN, PDZK1IP1, PECAM1, PERM1, PERP, PEX10, PEX11A, PEX11B, PEX11G, PEX13, PEX16, PEX2, PGAP1, PGAP2
PGAP3, PGAP4, PGAP6, PGRMC1, PHC3, PHETA1, PHTF1, PHTF2, PI16, PIANP, PIEZO2, PIGB, PIGF, PIGG, PIGK, PIGM, PIGN, PIGO, PIGS, PIGT, PIGU, PIGV, PIGW, PIGX, PIGY, PIGZ, PIK3IP1, PILRA, PILRB, PIP4P1, PIP4P2, PIRT, PKHD1, PLB1, PLD5, PLD6, PLEC, PLEKHB2, PLGRKT, PLN, PLPP7, PLSCR4, PLVAP, PLXDC1, PLXDC2, PMEL, PMEPA1, PNISR, PNKD, PNLDC1
PNPLA7, PODXL2, POLR1E, POMK, POPDC1, POPDC2, POPDC3, PORCN, PPP1R3A, PPP1R3F, PRAF2, PREB, PRIMA1, PRND, PROM1, PROM2, PRR7, PRRG1, PRRG2, PRRG3, PRRG4, PRRT1, PRRT3, PRRT4, PRSS45P, PRSS58, PRSS8, PRXL2A, PSEN1, PSENEN, PTCHD1, PTDSS1, PTDSS2, PTPRCAP, PTTG1IP, PVRIG, PXMP4, Q6UWF5, Q8N1Y9, Q8N2B8, Q8N814, Q8N8P6, Q8N9W7, Q9UI54, QRFP, RABAC1, RABGAP1, RABGAP1L, RADX, RALGAPA1
RALGAPA2, RBM41, RCE1, RDH10, RDH16, REDIC1, RELL1, RELL2, RETREG1, RETREG2, RETREG3, RFT1, RGS9BP, RGSL1, RHBDD1, RHBDD2, RHBDD3, RHBDF1, RHBDF2, RHEX, RHOT1, RHOT2, RIC3, RMDN2, RMDN3, RMND1, RNASEK, RNF103, RNF121, RNF122, RNF128, RNF13, RNF130, RNF133, RNF139, RNF144A, RNF144B, RNF145, RNF148, RNF149, RNF150, RNF152, RNF167, RNF175, RNF180, RNF182, RNF183, RNF185, RNF186, RNF19A
RNF19B, RNF213, RNF217, RNF222, RNF24, RNF26, RNF32-DT, RNF43, RNF5, ROMO1, RPAP1, RPAP2, RPP38-DT, RPRM, RPRML, RPTOR, RRP12, RSPO3, RTL1, RTP5, RUSF1, S100A10, SACM1L, SARAF, SAYSD1, SCAP, SCARA5, SCART1, SCD5, SCIMP, SCNN1A, SCNN1B, SCNN1G, SDC4, SDCBP, SDHC, SDIM1, SEC11C, SEC22A, SEC22B, SEC22C, SEC61B, SEC62, SEC63, SECTM1, SEL1L, SEL1L3, SELENOK, SELPLG, SEMA3D
SERF1A, SERPINA10, SERPINA9, SERPINB13, SERTM1, SEZ6, SEZ6L, SFT2D1, SFT2D2, SFT2D3, SFTPC, SGPP1, SGPP2, SH3TC1, SHISA2, SHISA3, SHISA4, SHISA5, SHISA8, SHISAL1, SHISAL2A, SHISAL2B, SIDT1, SIGLEC1, SIGLECL1, SIGMAR1, SIT1, SKIL, SLAMF1, SLAMF6, SLAMF7, SLAMF8, SLAMF9, SLC15A5, SLC25A53, SLC35F6, SLC35G1, SLC47A1, SLC47A2, SLC49A4, SLC50A1, SLC51A, SLC51B, SLC66A1, SLC66A2, SLC66A3, SLC9B1, SLC9B1P1, SLC9B2, SLFN12L
SLMAP, SLN, SLURP2, SMAGP, SMCO2, SMCO3, SMCO4, SMDT1, SMG5, SMIM10, SMIM11, SMIM12, SMIM14, SMIM15, SMIM20, SMIM21, SMIM24, SMIM30, SMIM34, SMIM8, SMIM9, SNN, SNORC, SNPH, SNX14, SNX19, SON, SPACA1, SPACA3, SPAG4, SPAST, SPATA31E1, SPATA31F3, SPATA31J1, SPATA9, SPCS2, SPCS3, SPEM1, SPEM2, SPG11, SPG7, SPINT1, SPN, SPPL2A, SPPL2B, SPPL2C, SPPL3, SPRED1, SPRED2, SPRY3
SPTSSB, SREBF1, SREBF2, SRPRB, SSMEM1, SSPN, SSR1, SSR3, ST7, ST7L, ST8SIA3, ST8SIA5, STARD3, STARD3NL, STIM1, STING1, STOM, STOML1, STOML3, STON2, STRA6, STUM, STX18, SURF1, SURF4, SUSD1, SUSD2, SUSD3, SUSD4, SUSD5, SUSD6, SYBU, SYNDIG1, SYNDIG1L, SYNE2, SYNE3, SYNJ2BP, SYS1, SYVN1, TACSTD2, TAFAZZIN, TANGO6, TAPBP, TAPBPL, TBC1D19, TBC1D20, TBC1D32, TBC1D5, TCTA, TDRD9
TECRL, TECTA, TEDDM1, TERT, TEX10, TEX2, TEX261, TEX28, TEX35, TGFA, TGFBR3, TGOLN2, THBD, THSD1, THSD4, THSD7A, TIMD4, TIMM17A, TIMM17B, TIMM21, TIMM22, TIMM23, TIMM23B, TIMM50, TLCD1, TLCD2, TLCD3A, TLCD3B, TLCD4, TLCD5, TM2D2, TM2D3, TM6SF2, TM7SF3, TMBIM1, TMC1, TMC2, TMC3, TMC4, TMC5, TMC6, TMC8, TMCC1, TMCC2, TMCC3, TMCO1, TMCO2, TMCO3, TMCO4, TMCO5A
TMCO6, TMEFF1, TMEFF2, TMEM100, TMEM101, TMEM105, TMEM106A, TMEM106B, TMEM106C, TMEM107, TMEM108, TMEM109, TMEM115, TMEM117, TMEM119, TMEM120A, TMEM120B, TMEM121, TMEM121B, TMEM123, TMEM125, TMEM126A, TMEM126B, TMEM127, TMEM128, TMEM129, TMEM130, TMEM131, TMEM134, TMEM135, TMEM138, TMEM139, TMEM140, TMEM141, TMEM143, TMEM144, TMEM145, TMEM147, TMEM14A, TMEM14B, TMEM14C, TMEM14DP, TMEM14EP, TMEM150A, TMEM150C, TMEM151A, TMEM151B, TMEM154, TMEM156, TMEM158
TMEM160, TMEM161A, TMEM161B, TMEM163, TMEM164, TMEM165, TMEM167A, TMEM168, TMEM169, TMEM17, TMEM170A, TMEM170B, TMEM171, TMEM174, TMEM175, TMEM176A, TMEM176B, TMEM177, TMEM178A, TMEM179, TMEM179B, TMEM18, TMEM181, TMEM182, TMEM183A, TMEM183BP, TMEM184B, TMEM184C, TMEM185A, TMEM185B, TMEM186, TMEM187, TMEM19, TMEM190, TMEM191A, TMEM192, TMEM196, TMEM198, TMEM200A, TMEM200B, TMEM200C, TMEM202, TMEM203, TMEM204, TMEM205, TMEM207, TMEM208, TMEM209, TMEM210, TMEM212
TMEM214, TMEM215, TMEM217, TMEM219, TMEM220, TMEM222, TMEM223, TMEM225, TMEM229B, TMEM230, TMEM233, TMEM234, TMEM236, TMEM237, TMEM238L, TMEM241, TMEM242, TMEM243, TMEM244, TMEM245, TMEM248, TMEM249, TMEM25, TMEM252, TMEM255A, TMEM255B, TMEM256, TMEM258, TMEM259, TMEM26, TMEM260, TMEM266, TMEM267, TMEM268, TMEM270, TMEM273, TMEM276, TMEM278, TMEM33, TMEM35A, TMEM35B, TMEM38A, TMEM38B, TMEM39A, TMEM39B, TMEM41A, TMEM41B, TMEM43, TMEM44, TMEM45B
TMEM47, TMEM50B, TMEM51, TMEM52, TMEM52B, TMEM53, TMEM54, TMEM59L, TMEM60, TMEM61, TMEM62, TMEM64, TMEM65, TMEM67, TMEM68, TMEM69, TMEM70, TMEM71, TMEM72, TMEM74, TMEM74B, TMEM78, TMEM79, TMEM81, TMEM82, TMEM86A, TMEM86B, TMEM87A, TMEM87B, TMEM88, TMEM89, TMEM91, TMEM92, TMEM94, TMEM95, TMEM98, TMEM9B, TMIE, TMIGD2, TMPO, TMPPE, TMPRSS12, TMT1A, TMTC1, TMTC2, TMTC3, TMTC4, TMUB1, TMUB2, TMX1
TMX4, TNF, TNFSF10, TNFSF11, TNFSF13, TNFSF13B, TNFSF14, TNFSF15, TNFSF4, TNFSF8, TNFSF9, TNMD, TNRC6A, TOMM20, TOMM20L, TOMM22, TOMM7, TOMM70, TOR1AIP2, TP53I13, TPRA1, TPTE2P1, TRABD2A, TRAF3IP3, TRAT1, TRIM13, TRIM59, TRIQK, TSBP1, TSC1, TSC2, TSPO2, TTC3, TTMP, TTTY13, TVP23A, TVP23B, TVP23C, TXNDC15, TXNDC16, TYROBP, TYRP1, TYW1B, UBA1, UBAC2, UBIAD1, UBR1, UBR4, UBXN8, UGGT1
UMODL1, UNC50, UNC93A, UNC93B1, UPK2, UQCC4, USE1, USH2A, USP9Y, UST, VANGL1, VANGL2, VAPA, VAPB, VCAM1, VCL, VEZT, VKORC1L1, VMA12, VMA21, VN1R17P, VNN2, VOPP1, VSIG10, VSTM4, VTI1A, VTI1B, WBP1L, WDR26, WDR33, WDR83OS, WFDC11, WFDC9, WFS1, WNT2B, XG, XKRY, XPR1, XXYLT1, YIF1B, YIPF2, YIPF3, YIPF4, YIPF5, YIPF6, YIPF7, ZAN, ZBP1, ZDHHC17, ZFPL1
ZFTRAF1, ZFYVE27, ZMYM5, ZMYM6, ZMYND12, ZNF615, ZNF672, ZNRF3, ZNRF4, ZP1, ZP2, ZP3, ZP4, ZPLD1